MNXR201972: reaction in the MetaNetX namespace

Reaction: 2 PMF [side 1] + dopamine [side 2] = 2 PMF [side 2] + dopamine [side 1]
Mass and charge balanced. Transport between compartments.
Compounds:
- PMF (MNXM01; mnx:PMF), H, charge 1, SMILES [H+]
- dopamine (MNXM205; chebi:59905), C8H12NO2, charge 1, SMILES [NH3+]CCC1=CC=C(O)C(O)=C1

The same reaction in each source database:
- Rhea 73739: dopamine(in) + 2 H(+)(out) = dopamine(out) + 2 H(+)(in)
